Reaction: 2 2,6-dimethoxyphenol (MNXM34614) + H2O2 (MNXM732620) = coerulignone (MNXM47492) + 2 H2O (WATER)
Not balanced or not checked.

The same reaction in each source database:
- SABIO-RK: H2O2 + 2 2,6-Dimethoxyphenol = 2 H2O + Cerulignone

Names: versatile peroxidase
EC numbers: 1.11.1.16 (versatile peroxidase)
Source identifiers: SABIO-RK 14811
MetaNetX MNXR172634
